L-isoleucine biosynthesis in Lactococcus lactis subsp. cremoris (strain SK11)

Class: Amino-acid biosynthesis

Sub-pathway: L-isoleucine from 2-oxobutanoate
Step 2 of 4: Ketol-acid reductoisomerase (NADP(+)), gene ilvC (LACR_1309), UniProt Q02YY8, EC 1.1.1.86
  (2R)-2,3-dihydroxy-3-methylbutanoate + NADP(+) = (2S)-2-acetolactate + NADPH + H(+) [RHEA:22068]
  (2R,3R)-2,3-dihydroxy-3-methylpentanoate + NADP(+) = (S)-2-ethyl-2-hydroxy-3-oxobutanoate + NADPH + H(+) [RHEA:13493]
  Cofactors: Mg(2+)
  Function: Involved in the biosynthesis of branched-chain amino acids (BCAA). Catalyzes an alkyl-migration followed by a ketol-acid reduction of (S)-2-acetolactate (S2AL) to yield (R)-2,3-dihydroxy-isovalerate. In the isomerase reaction, S2AL is rearranged via a Mg-dependent methyl migration to produce 3-hydroxy-3-methyl-2-ketobutyrate (HMKB). In the reductase reaction, this 2-ketoacid undergoes a metal-dependent reduction by NADPH to yield (R)-2,3-dihydroxy-isovalerate.
  Evidence for the pathway: by sequence model
Step 3 of 4: Dihydroxy-acid dehydratase, gene ilvD (LACR_1312), UniProt Q02YY5, EC 4.2.1.9
  (2R)-2,3-dihydroxy-3-methylbutanoate => 3-methyl-2-oxobutanoate + H2O [RHEA:24809]
  (2R,3R)-2,3-dihydroxy-3-methylpentanoate => (S)-3-methyl-2-oxopentanoate + H2O [RHEA:27694]
  Cofactors: [2Fe-2S] cluster, Mg(2+)
  Function: Functions in the biosynthesis of branched-chain amino acids. Catalyzes the dehydration of (2R,3R)-2,3-dihydroxy-3-methylpentanoate (2,3-dihydroxy-3-methylvalerate) into 2-oxo-3-methylpentanoate (2-oxo-3-methylvalerate) and of (2R)-2,3-dihydroxy-3-methylbutanoate (2,3-dihydroxyisovalerate) into 2-oxo-3-methylbutanoate (2-oxoisovalerate), the penultimate precursor to L-isoleucine and L-valine, respectively.
  Evidence for the pathway: by sequence model
